demethylspheroidenone (cpd22961) in ModelSEED biochemistry

formula C40H56O2, charge 0, mass 568.0; SMILES CC(C)=CCC/C(C)=C/CC/C(C)=C/C=C/C(C)=C/C=C/C=C(C)/C=C/C=C(C)/C=C/C=C(C)/C=C/C(=O)C(C)(C)O; InChIKey YXTRGWPAUSOLAD-HMSUWCNJSA-N

MetaCyc CPD-11465

Formed in:
- O2 + Demethylspheroidene + Reduced-ferredoxins <=> H2O + demethylspheroidenone + Oxidized-ferredoxins (rxn21023, EC 1.14.15.-)
- 2 O2 + 4 H+ + Demethylspheroidene + 4 Reduced-ferredoxins <=> 3 H2O + demethylspheroidenone + 4 Oxidized-ferredoxins (rxn43936)